testosterone + reduced [NADPH--hemoprotein reductase] + O2 = 2beta-hydroxytestosterone + oxidized [NADPH--hemoprotein reductase] + H2O + H(+)
Rhea reaction RHEA:53264

Left side:
- testosterone: CHEBI:17347; formula C19H28O2, charge 0; SMILES C[C@]12CC[C@H]3[C@@H](CCC4=CC(=O)CC[C@@]43C)[C@@H]1CC[C@@H]2O
- reduced [NADPH--hemoprotein reductase]: GENERIC:11964; reactive part FMNH2 (CHEBI:57618)
- O2 [dioxygen]: CHEBI:15379; formula O2, charge 0; SMILES O=O
Right side:
- 2beta-hydroxytestosterone [2β-hydroxytestosterone]: CHEBI:137077; formula C19H28O3, charge 0; SMILES C[C@]12CC[C@H]3[C@@H](CCC4=CC(=O)[C@@H](O)C[C@@]43C)[C@@H]1CC[C@@H]2O
- oxidized [NADPH--hemoprotein reductase]: GENERIC:11965; reactive part FMN (CHEBI:58210)
- H2O [water]: CHEBI:15377; formula H2O, charge 0; SMILES O
- H(+) [hydron]: CHEBI:15378; formula H, charge 1; SMILES [H+]
Reaction SMILES (left to right): [H][C@@]12CCC3=CC(=O)CC[C@]3(C)[C@@]1([H])CC[C@]1(C)[C@@H](O)CC[C@@]21[H].CC1=C(C)C=C2C(=C1)NC1=C(NC(=O)NC1=O)N2C[C@H](O)[C@H](O)[C@H](O)COP(=O)([O-])[O-].O=O>>[H][C@@]12CCC3=CC(=O)[C@@H](O)C[C@]3(C)[C@@]1([H])CC[C@]1(C)[C@@H](O)CC[C@@]21[H].CC1=C(C)C=C2C(=C1)/N=C1/C(=O)[N-]C(=O)N=C1N2C[C@H](O)[C@H](O)[C@H](O)COP(=O)([O-])[O-].[H]O[H].[H+]
Status: approved, chemically balanced.
Specific form of: testosterone + reduced [NADPH--hemoprotein reductase] + O2 = 2-hydroxytestosterone + oxidized [NADPH--hemoprotein reductase] + H2O + H(+) (RHEA:46300)

Enzymes curated in Swiss-Prot (1 proteins, 1 organisms):
- Homo sapiens (Human): CYP3A4, Cytochrome P450 3A4 (P08684; physiological direction left-to-right; experimental; PMID:15373842)

Literature: PMID:15373842
